# Secogalioside
KEGG compound C11674

Properties
- Formula: C17H24O12
- Exact mass: 420.1268
- Mol weight: 420.36

Cross-references
- CAS: 61774-57-0
- PubChem: 13839
- ChEBI: 9074
- KNApSAcK: C00010791
- NIKKAJI: J230.911D
